Memantine
Rattus norvegicus, Comparative Toxicogenomics Database, MeSH D008559

Memantine results in decreased activity of protein:
- Ache (PMID 30588862)

Memantine results in increased expression of mRNA:
- Prkcg (PMID 11169168)

Interactions in context:
- asoxime chloride inhibits the reaction [Memantine inhibits the reaction [Soman results in decreased activity of ACHE protein]] (PMID 30682440)
- Memantine inhibits the reaction [Methyl Parathion results in decreased activity of ACHE protein] (PMID 2241428)
- Memantine inhibits the reaction [Soman results in decreased activity of ACHE protein] (PMID 30682440)
- Memantine inhibits the reaction [Streptozocin results in increased expression of APP protein modified form] (PMID 21290839)
- Memantine analog inhibits the reaction [Glutamic Acid results in decreased expression of BCL2 protein] (PMID 32092300)
- Memantine inhibits the reaction [Glutamic Acid results in decreased expression of BCL2 protein] (PMID 32092300)
- Memantine inhibits the reaction [Streptozocin results in decreased expression of CAMK2A mRNA] (PMID 24333387)
- Memantine inhibits the reaction [Streptozocin results in decreased expression of CAMK2A protein] (PMID 24333387)
- Memantine inhibits the reaction [Streptozocin results in increased activity of CASP3 protein] (PMID 24333387)
- Memantine inhibits the reaction [Streptozocin results in increased expression of CASP3 mRNA] (PMID 24333387)
- Memantine inhibits the reaction [Streptozocin results in decreased phosphorylation of CREB1 protein] (PMID 23562514)
- Memantine inhibits the reaction [Streptozocin results in decreased expression of DLG4 protein] (PMID 24333387)
- Memantine inhibits the reaction [Streptozocin results in decreased expression of DLGAP2 mRNA] (PMID 24333387)
- Memantine inhibits the reaction [Streptozocin results in increased expression of GFAP mRNA] (PMID 24333387)
- Memantine inhibits the reaction [Streptozocin results in increased expression of GFAP protein] (PMID 24333387)
- 2-(4-morpholinyl)-8-phenyl-4H-1-benzopyran-4-one inhibits the reaction [Memantine analog inhibits the reaction [Glutamic Acid results in decreased phosphorylation of and results in increased activity of GSK3B protein]] (PMID 32092300)
- Memantine analog inhibits the reaction [Glutamic Acid results in decreased phosphorylation of and results in increased activity of GSK3B protein] (PMID 32092300)
- Memantine inhibits the reaction [Streptozocin results in increased expression of ITGAM mRNA] (PMID 24333387)
- Memantine inhibits the reaction [Streptozocin results in increased expression of ITGAM protein] (PMID 24333387)
- Memantine inhibits the reaction [Streptozocin results in decreased phosphorylation of MAPK1 protein] (PMID 23562514)
- Memantine inhibits the reaction [Streptozocin results in decreased phosphorylation of MAPK3 protein] (PMID 23562514)
- Memantine inhibits the reaction [N-Methylaspartate results in decreased expression of NEFL mRNA] (PMID 31969611)
- Memantine inhibits the reaction [Rotenone results in decreased expression of NEFL mRNA] (PMID 31969611)
- Memantine inhibits the reaction [Haloperidol results in increased expression of PENK mRNA] (PMID 14642644)
- Memantine inhibits the reaction [Streptozocin results in increased expression of TNF protein] (PMID 24333387)

Effects on cell and tissue processes:
- 2-(4-morpholinyl)-8-phenyl-4H-1-benzopyran-4-one inhibits the reaction [Memantine analog inhibits the reaction [Glutamic Acid results in decreased activation of protein kinase B activity]], in Cerebellum, Neurons, Cells, Cultured (PMID 32092300)
- Memantine analog inhibits the reaction [Glutamic Acid results in decreased activation of protein kinase B activity], in Cerebellum, Neurons, Cells, Cultured (PMID 32092300)
- Memantine inhibits the reaction [[Lead co-treated with Quinolinic Acid] results in increased apoptotic process], in Embryo, Mammalian, Hippocampus, Cells, Cultured (PMID 30950269)
- Memantine inhibits the reaction [Lead results in increased apoptotic process], in Embryo, Mammalian, Hippocampus, Cells, Cultured (PMID 30950269)
- Memantine inhibits the reaction [Quinolinic Acid results in increased apoptotic process], in Embryo, Mammalian, Hippocampus, Cells, Cultured (PMID 30950269)
- Memantine inhibits the reaction [Streptozocin results in increased astrocyte activation], in Cerebral Cortex (PMID 24333387)
- Memantine results in decreased cell death, in Retinal Ganglion Cells (PMID 12126947)
- Memantine inhibits the reaction [[Lead co-treated with Quinolinic Acid] results in decreased cell growth], in Embryo, Mammalian, Hippocampus, Cells, Cultured (PMID 30950269)
- Memantine inhibits the reaction [Lead results in decreased cell growth], in Embryo, Mammalian, Hippocampus, Cells, Cultured (PMID 30950269)
- Memantine inhibits the reaction [perfluorodecanoic acid results in decreased cell growth], in Cerebellum, Neurons, Cells, Cultured (PMID 30144469)
- Memantine inhibits the reaction [perfluorohexanesulfonic acid results in decreased cell growth], in Cerebellum, Neurons, Cells, Cultured (PMID 30144469)
- Memantine inhibits the reaction [perfluorooctane sulfonic acid results in decreased cell growth], in Cerebellum, Neurons, Cells, Cultured (PMID 30144469)
- Memantine inhibits the reaction [Quinolinic Acid results in decreased cell growth], in Embryo, Mammalian, Hippocampus, Cells, Cultured (PMID 30950269)
- Memantine promotes the reaction [perfluorooctanoic acid results in decreased cell growth], in Cerebellum, Neurons, Cells, Cultured (PMID 30144469)
- Memantine inhibits the reaction [[Isoflurophate affects cellular calcium ion homeostasis] which results in increased abundance of Calcium], in CA1 Region, Hippocampal, Neurons (PMID 32592718)
- Memantine inhibits the reaction [Lead affects maintenance of cell number], in Embryo, Mammalian, Hippocampus, Astrocytes, Cells, Cultured (PMID 30950269)
- Memantine inhibits the reaction [[Lead co-treated with Quinolinic Acid] affects maintenance of cell number], in Embryo, Mammalian, Hippocampus, Neurons, Cells, Cultured (PMID 30950269)
- Memantine inhibits the reaction [[Lead co-treated with Quinolinic Acid] affects maintenance of cell number], in Embryo, Mammalian, Hippocampus, Astrocytes, Cells, Cultured (PMID 30950269)
- Memantine inhibits the reaction [Quinolinic Acid affects maintenance of cell number], in Embryo, Mammalian, Hippocampus, Neurons, Cells, Cultured (PMID 30950269)
- Memantine inhibits the reaction [Quinolinic Acid affects maintenance of cell number], in Embryo, Mammalian, Hippocampus, Astrocytes, Cells, Cultured (PMID 30950269)
- 2-(4-morpholinyl)-8-phenyl-4H-1-benzopyran-4-one inhibits the reaction [Memantine analog inhibits the reaction [Glutamic Acid results in increased negative regulation of cell population proliferation]], in Cerebellum, Neurons, Cells, Cultured (PMID 32092300)
- 2-(4-morpholinyl)-8-phenyl-4H-1-benzopyran-4-one inhibits the reaction [Memantine inhibits the reaction [Glutamic Acid results in increased negative regulation of cell population proliferation]], in Cerebellum, Neurons, Cells, Cultured (PMID 32092300)
- Memantine analog inhibits the reaction [Glutamic Acid results in increased negative regulation of cell population proliferation], in Cerebellum, Neurons, Cells, Cultured (PMID 32092300)
- Memantine inhibits the reaction [Glutamic Acid results in increased negative regulation of cell population proliferation], in Cerebellum, Neurons, Cells, Cultured (PMID 32092300)
- Memantine inhibits the reaction [Soman results in increased negative regulation of neuromuscular synaptic transmission], in Diaphragm, Neuromuscular Junction (PMID 30682440)
- Memantine analog inhibits the reaction [N-Methylaspartate results in increased NMDA selective glutamate receptor signaling pathway], in Cerebellum, Neurons, Cells, Cultured (PMID 32092300)
- Memantine inhibits the reaction [N-Methylaspartate results in increased NMDA selective glutamate receptor signaling pathway], in Cerebellum, Neurons, Cells, Cultured (PMID 32092300)
- Memantine results in increased pilomotor reflex, in Body Regions (PMID 30682440)
- Memantine analog inhibits the reaction [Glutamic Acid results in increased positive regulation of apoptotic process], in Cerebellum, Neurons, Cells, Cultured (PMID 32092300)
- Memantine inhibits the reaction [Glutamic Acid results in increased positive regulation of apoptotic process], in Cerebellum, Neurons, Cells, Cultured (PMID 32092300)
- Memantine inhibits the reaction [Streptozocin results in increased positive regulation of apoptotic process], in Neocortex (PMID 24333387)
- Memantine inhibits the reaction [Streptozocin results in increased positive regulation of apoptotic process], in Hippocampus (PMID 24333387)
- Memantine analog inhibits the reaction [Glutamic Acid results in increased positive regulation of cytosolic calcium ion concentration], in Cerebellum, Neurons, Cells, Cultured (PMID 32092300)
- Memantine inhibits the reaction [Glutamic Acid results in increased positive regulation of cytosolic calcium ion concentration], in Cerebellum, Neurons, Cells, Cultured (PMID 32092300)
- Memantine inhibits the reaction [Streptozocin results in increased positive regulation of cytosolic calcium ion concentration], in Neocortex, Synaptosomes (PMID 24333387)
- Memantine inhibits the reaction [Streptozocin results in increased positive regulation of cytosolic calcium ion concentration], in Hippocampus, Synaptosomes (PMID 24333387)
- Memantine inhibits the reaction [Pilocarpine results in increased positive regulation of neuron death], in CA1 Region, Hippocampal (PMID 29545205)
- Memantine inhibits the reaction [Pilocarpine results in increased positive regulation of neuron death], in Amygdala (PMID 29545205)
- Memantine inhibits the reaction [Pilocarpine results in increased positive regulation of neuron death], in Thalamus (PMID 29545205)
- Memantine inhibits the reaction [Rotenone results in increased positive regulation of neuron death], in Retinal Ganglion Cells (PMID 31969611)
- Memantine inhibits the reaction [Streptozocin results in increased positive regulation of reactive oxygen species biosynthetic process], in Neocortex, Synaptosomes (PMID 24333387)
- Memantine inhibits the reaction [Streptozocin results in increased positive regulation of reactive oxygen species biosynthetic process], in Hippocampus, Synaptosomes (PMID 24333387)
- Memantine inhibits the reaction [Streptozocin results in decreased positive regulation of succinate dehydrogenase activity], in Neocortex, Synaptosomes, Mitochondria (PMID 24333387)
- Memantine inhibits the reaction [Streptozocin results in decreased positive regulation of succinate dehydrogenase activity], in Hippocampus, Synaptosomes, Mitochondria (PMID 24333387)
- Atropine promotes the reaction [Memantine results in decreased response to toxic substance], in Body Regions (PMID 30682440)
- Atropine promotes the reaction [[Memantine results in decreased response to toxic substance] which results in decreased susceptibility to Soman], in Body Regions (PMID 30682440)
- [Memantine co-treated with Physostigmine] results in decreased response to toxic substance, in Body Regions (PMID 30682440)
- [[Memantine co-treated with Physostigmine] results in decreased response to toxic substance] which results in decreased susceptibility to Soman, in Body Regions (PMID 30682440)
- [Memantine co-treated with Pyridostigmine Bromide] results in decreased response to toxic substance, in Body Regions (PMID 30682440)
- [[Memantine co-treated with Pyridostigmine Bromide] results in decreased response to toxic substance] which results in decreased susceptibility to Soman, in Body Regions (PMID 30682440)
- Memantine results in decreased response to toxic substance, in Body Regions (PMID 30682440)
- [Memantine results in decreased response to toxic substance] which results in decreased susceptibility to Soman, in Body Regions (PMID 30682440)
- [Atropine results in increased response to xenobiotic stimulus] which results in increased susceptibility to Memantine, in Body Regions (PMID 30682440)
- [Memantine co-treated with Physostigmine] results in increased response to xenobiotic stimulus, in Body Regions (PMID 30682440)
- [[Memantine co-treated with Physostigmine] results in increased response to xenobiotic stimulus] results in increased susceptibility to [Atropine co-treated with asoxime chloride], in Body Regions (PMID 30682440)
- [[Memantine co-treated with Physostigmine] results in increased response to xenobiotic stimulus] which results in increased susceptibility to asoxime chloride, in Body Regions (PMID 30682440)
- [[Memantine co-treated with Physostigmine] results in increased response to xenobiotic stimulus] which results in increased susceptibility to Atropine, in Body Regions (PMID 30682440)
- [Memantine co-treated with Pyridostigmine Bromide] results in increased response to xenobiotic stimulus, in Body Regions (PMID 30682440)
- [[Memantine co-treated with Pyridostigmine Bromide] results in increased response to xenobiotic stimulus] results in increased susceptibility to [Atropine co-treated with asoxime chloride], in Body Regions (PMID 30682440)
- [[Memantine co-treated with Pyridostigmine Bromide] results in increased response to xenobiotic stimulus] which results in increased susceptibility to asoxime chloride, in Body Regions (PMID 30682440)
- [[Memantine co-treated with Pyridostigmine Bromide] results in increased response to xenobiotic stimulus] which results in increased susceptibility to Atropine, in Body Regions (PMID 30682440)
- Memantine results in increased response to xenobiotic stimulus, in Body Regions (PMID 30682440)
- [Memantine results in increased response to xenobiotic stimulus] results in increased susceptibility to [Atropine co-treated with asoxime chloride], in Body Regions (PMID 30682440)
- [Memantine results in increased response to xenobiotic stimulus] results in increased susceptibility to [Atropine co-treated with asoxime chloride co-treated with Diazepam], in Body Regions (PMID 30682440)
- [Memantine results in increased response to xenobiotic stimulus] which results in increased susceptibility to Atropine, in Body Regions (PMID 30682440)
- Memantine inhibits the reaction [Rotenone results in decreased retina homeostasis], in Retina (PMID 31969611)
